HOT1 (SGD:S000004783)
GO-CAM causal activity model. Organism: Saccharomyces cerevisiae S288C.

Annotated activities:
- HOT1 has DNA-binding transcription factor activity, RNA polymerase II-specific [direct assay: PMID 11336700]
- HOT1 has RNA polymerase II general transcription initiation factor activity [direct assay: PMID 12743037]
- HOT1 acts in positive regulation of transcription by RNA polymerase II [genetic interaction: PMID 10722658]
- HOT1 acts in RNA polymerase II preinitiation complex assembly [direct assay: PMID 12743037]
- HOT1 acts in positive regulation of transcription by RNA polymerase II (part of cellular response to osmotic stress) [genetic interaction: PMID 10409737]
- HOT1 acts in positive regulation of transcription by RNA polymerase II (input STL1) [mutant phenotype: PMID 25904326]
Other statements:
- HOT1 (located in nucleus) [direct assay: PMID 10409737]